Reaction: O2 + cis-4-Hydroxy-D-proline <-> H2O2 + 1-Pyrroline-4-hydroxy-2-carboxylate (SABIO-RK)